Thiobarbituric Acid Reactive Substances
Oncorhynchus mykiss, Comparative Toxicogenomics Database, MeSH D017392

Effects on cell and tissue processes:
- [Carbamazepine results in increased lipid oxidation] which results in increased abundance of Thiobarbituric Acid Reactive Substances, in Muscles (PMID 19757490)
